Possible Homo sapiens genes, matched automatically to the figure's text: MIF, HMGB1, IL4

Caption: Scheme showing role of pro and anti-inflammatory bioactive lipids in IBD. For easy understanding only LXA4 has been depicted in the figure. It is to be noted that resolvins, protectins, maresins and nitrolipids may follow the same pathway as that of LXA4 from the respective precursors (EPA and DHA: eicosapentaneoic acid and docosahexaenoic acid respectively). Possible interaction among cholinergic anti-inflammatory pathway (Ach), serotonin, dopamine and LXA4 is also depicted in the figure. There are three classes of phospholipases that control the release of AA and other PUFAs: calcium-independent PLA2 (iPLA2), secretory PLA2 (sPLA2), and cytosolic PLA2 (cPLA2). Each class of PLA2 is further divided into isoenzymes for which there are 10 for mammalian sPLA2, at least 3 for cPLA2, and 2 for iPLA2. During the early phase of inflammation, COX-derived PGs and lipoxygenase-derived LTs initiate exudate formation and inflammatory cell influx. TNF-α causes an immediate influx of neutrophils concomitant with PGE2 and LTB4 production, whereas during the phase of resolution of inflammation an increase in LXA4 (lipoxin A4), PGD2 and its product 15deoxyΔ12-14PGJ2 formation occurs that induces resolution of inflammation with a simultaneous decrease in PGE2synthesis that stops neutrophil influx and enhances phagocytosis of debris. Thus, there appears to be two waves of release of AA and other PUFAs: one at the onset of inflammation that causes the synthesis and release of PGE2 and a second at resolution for the synthesis of anti-inflammatory PGD2, 15deoxyΔ12-14PGJ2, and lipoxins that are necessary for the suppression of inflammation. Thus, COX-2 enzyme has both harmful and useful actions by virtue of its ability to give rise to pro-inflammatory and anti-inflammatory PGs and LXs. Increased type VI iPLA2 protein expression was found to be the principal isoform expressed from the onset of inflammation up to 24 h, whereas type IIa and V sPLA2 was expressed from the beginning of 48 h till 72 h while type IV cPLA2 was not detectable during the early phase of acute inflammation but increased progressively during resolution peaking at 72 h. This increase in type IV cPLA2 was mirrored by a parallel increase in COX-2 expression. The increase in cPLA2 and COX-2 occurred in parallel, suggesting a close enzymatic coupling between these two. Thus, there is a clear-cut role for different types of PLA2 in distinct and different phases of inflammation. Selective inhibition of cPLA2 resulted in the reduction of pro-inflammatory molecules PGE2, LTB4, IL-1β, and platelet-activating factor (PAF). Furthermore, inhibition of types IIa and V sPLA2 not only decreased PAF and LXA4 (lipoxin A4) but also resulted in a reduction in cPLA2 and COX-2 activities. These results suggest that sPLA2-derived PAF and LXA4 induce COX-2 and type IV cPLA2. IL-1β induced cPLA2 expression. This suggests that one of the functions of IL-1 is not only to induce inflammation but also to induce cPLA2 expression to initiate resolution of inflammation. Synthetic glucocorticoid dexamethasone inhibited both cPLA2 and sPLA2 expression, whereas type IV iPLA2 expression is refractory to its suppressive actions. Activated iPLA2 contributes to the conversion of inactive proIL-1β to active IL-1β, which in turn induces cPLA2 expression that is necessary for resolution of inflammation. LXs, especially LXA4 inhibit TNF-α-induced production of ILs; promote TNF-α mRNA decay, TNF-α secretion, and leukocyte trafficking and thus attenuated inflammation. Though the proposal presented has focused mainly on LXA4, it may be mentioned here that there could be a significant role for other anti-inflammatory bioactive lipids such as resolvins, protectins, maresins and nitrolipids in IBD. Thus, in all the places wherever LXA4 is mentioned, it may be assumed that resolvins, protectins, maresins and nitrolipids also have an important role to play along with LXA4
Paper: Inflammatory bowel disease as a disorder of an imbalance between pro- and anti-inflammatory molecules and deficiency of resolution bioactive lipids. Undurti N. Das. Lipids Health Dis. 2016;15:11. PMC4712465, F1
Pathway figure: Scheme showing role of pro and anti-inflammatory bioactive lipids in IBD
